Text mining of the figure suggests these Homo sapiens genes: TLR4, TLR1, MYD88, TIRAP, TLR2, ILK, GAL, TLR9

Caption: Diagrammatic representation of the intriguing relationship between protozoan parasite virulence factors and the NF-κB pathway. The figure represents the regulation of the NF-κB pathway by the extracellular protozoan parasite Eh and its virulence factors, which includes SAP, EhCP-A1, EhCP -A4 and Eh genomic DNA (1) and by different intracellular protozoan parasites T. gondii virulence factors, namely, TgESAs, Cathepsin C1, ROP18 and HSP70 (2), L. major/Mexicana live infection (3), Plasmodium pathogenic component hemozoin (4) and T. cruzi secreted lysosomal peptidase cruzipain (5) at different levels by modulating the inflammatory response during host-pathogen interaction. Virulence factors and live infection modulates NF-κB signaling at multiple levels. Both intracellular and extracellular protozoan parasites differentially modulate the NF-κB pathway. Note, purple color arrows indicate activation/promotion while red color arrows depict inhibition. The detailed mechanisms of action of the virulence factors are described in the text.
Paper: The NF-κB Pathway: Modulation by Entamoeba histolytica and Other Protozoan Parasites. Attinder Chadha, et al. Front Cell Infect Microbiol. 2021;11:748404. PMC8476871, F2
Pathway figure: NFKB Pathway: Modulation by Entamoeba histolytica and Other Protozoan Parasites
